Carnosifloside I
KEGG compound C08790

[Properties]
- Formula: C42H68O13
- Exact mass: 780.4660
- Mol weight: 780.98

[Classification]
- Phytochemical compounds > Terpenoids > Triterpenoids (C30) > Others

[Cross-references]
- CAS: 109985-90-2
- PubChem: 10983
- KNApSAcK: C00003679
- NIKKAJI: J581.077I
